TRNA modification in Escherichia coli O7:K1 (strain IAI39 / ExPEC)

Class: tRNA modification

Member: tRNA-cytidine(32) 2-sulfurtransferase, gene ttcA (ECIAI39_1695), UniProt B7NHP6, EC 2.8.1.-
  cytidine(32) in tRNA + S-sulfanyl-L-cysteinyl-[cysteine desulfurase] + AH2 + ATP => 2-thiocytidine(32) in tRNA + L-cysteinyl-[cysteine desulfurase] + A + AMP + diphosphate + H(+) [RHEA:57048]
  Cofactors: Mg(2+), [4Fe-4S] cluster
  Location: Cytoplasm
  Function: Catalyzes the ATP-dependent 2-thiolation of cytidine in position 32 of tRNA, to form 2-thiocytidine (s(2)C32). The sulfur atoms are provided by the cysteine/cysteine desulfurase (IscS) system.
  Evidence for the pathway: by sequence model
Member: Sulfur carrier protein TusA, gene tusA (ECIAI39_3951), UniProt B7NN84
  Location: Cytoplasm
  Function: Sulfur carrier protein involved in sulfur trafficking in the cell. Part of a sulfur-relay system required for 2-thiolation during synthesis of 2-thiouridine of the modified wobble base 5-methylaminomethyl-2-thiouridine (mnm(5)s(2)U) in tRNA. Interacts with IscS and stimulates its cysteine desulfurase activity. Accepts an activated sulfur from IscS, which is then transferred to TusD, and thus determines the direction of sulfur flow from IscS to 2-thiouridine formation. Also appears to be involved in sulfur transfer for the biosynthesis of molybdopterin.
  Evidence for the pathway: by sequence model
